Reaction: Acetyl-CoA + Gentamicin B1 <-> Coenzyme A + N3'-Acetylgentamicin B1 (SABIO-RK)

Escherichia coli: gentamicin 3'-N-acetyltransferase (EC 2.3.1.60). Source: Substrate specificity and structure-activity relationships of gentamicin acetyltransferase I. The dependence of antibiotic resistance (PMID 681328).
  Acetyl-CoA + Gentamicin B1 => N3'-Acetylgentamicin B1 + Coenzyme A; rate law Michaelis-Menten; pH 7.8, 25 °C; concentration(Acetyl-CoA) 6e-05 M, kcat/Km(Gentamicin B1) 5.2e+04 ± 2000 M^-1 s^-1, Km(Gentamicin B1) 2.55e-05 ± 1.5e-06 M, Vmax 2.333e-05 ± 3.333e-07 katal g^-1